Type I interferon pathway during SARS‐CoV infection and modulatory mechanisms, PLpro excluded
Coronavirus in Continuous Flux: From SARS‐CoV to SARS‐CoV‐2. Yetian Dong, et al. Adv Sci (Weinh). 2020 Oct;7(20):2001474. PMC7361144, F3

Type I interferon pathway during SARS‐CoV infection and modulatory mechanisms, PLpro excluded. MDA5 and RIG‐I can both recognize SARS‐CoV dsRNA and RIG‐I is also able to recognize uncapped 5′‐triphosphate RNA. M protein can avoid IFN production mediated by RIG‐I and disrupt the interaction of TRAF3 with TANK, TBK1, and IKKɛ. N protein may serve as an NMD inhibitor and is able to interfere IRF3 signaling pathway. Besides, nsp15 possesses EndoU activity that can make virus avoid recognized by MDA5, PKR, and OAS‐RNase L pathway. Additionally, S, E, and N protein, as well as nsp1 can antagonize NF‐ kB pathway. Besides, ORF3b, 6, 8b, and 8ab can inhibit mitochondrial antiviral signaling protein (MAVS)‐mediated IRF3 pathway, while ORF3a and ORF 7a protein are able to suppress NF‐kB pathway. ORF6 protein can also inhibit STAT1 nuclear import in response to IFN signaling.

Automatic matches of the figure's words to Homo sapiens gene names (unchecked): TK2, JAK1, MAVS, TRAF6, TRAF3, IRF9, TBK1, IRF3, STAT1, STAT2
